Candidate Homo sapiens genes, from OCR of the figure and alias matching: SHH, PTCH1, SMO, GLI1, SUFU

Caption: The Sonic Hedgehog Pathway. A) In the absence of Shh ligand, PTCH1 suppresses SMO allowing for SUFU suppression of GLI1. B) In the presence of Shh ligand, PTCH1 repression of SMO is removed allowing for SMO to repress SUFU leading to the release and nuclear translocation of GLI1. GLI1, and the other GLI proteins then promote a gene expression program that promotes multiple cancer phenotypes. The inhibitors to this pathway, the FDA-approved inhibitors highlighted in green, primarily have targeted SMO with some attempts to target Shh itself and the GLI proteins, but with little success.
Paper: Efficacy and safety of sonic hedgehog pathway inhibitors in cancer. Richard L Carpenter, et al. Drug Saf. ;42(2):263-279. PMC6434684, Figure 1
Pathway figure: Sonic Hedgehog Pathway
